Evatanepag sodium (USAN)
KEGG drug D09614

## Properties
* Formula: C25H27N2O5S. Na
* Exact mass: 490.1538
* Mol weight: 490.55

## Efficacy
* Prostaglandin E2 receptor agonist

## Targets
* PTGER2

## Classification
* Target-based classification of drugs > G Protein-coupled receptors > Rhodopsin family > Prostaglandin > PTGER2

## Comment
* Non-prostanoid prostaglandin receptor agonist
* Treatment of fracture
* Chemical structure group: DG01894

## Cross-references
* CAS: 223490-49-1
* PubChem: 124490354
* LigandBox: D09614
